Reaction: FADH2 (MNXM1105762) + 2,4,6-trichlorophenol (MNXM4958) + O2 (MNXM735438) = FAD (MNXM1364149) + 2 chloride (MNXM735978) + 2-chloro-6-hydroxy-1,4-benzoquinone (MNXM819484)
Mass and charge balanced.
Compounds:
- FADH2 (MNXM1105762; chebi:58307), C27H33N9O15P2, charge -2, SMILES CC1=CC2=C(C=C1C)N(C[C@H](O)[C@H](O)[C@H](O)COP(=O)([O-])OP(=O)([O-])OC[C@H]1O[C@@H](N3C=NC4=C3N=CN=C4N)[C@H](O)[C@@H]1O)C1=C(N2)C(=O)NC(=O)N1
- 2,4,6-trichlorophenol (MNXM4958; chebi:140426), C6H2Cl3O, charge -1, SMILES [O-]C1=C(Cl)C=C(Cl)C=C1Cl
- O2 (MNXM735438; chebi:15379), O2, charge 0, SMILES O=O
- FAD (MNXM1364149; chebi:57692), C27H33N9O15P2, charge 0, SMILES CC1=CC2=C(C=C1C)N(C[C@H](O)[C@H](O)[C@H](O)COP(=O)(O)OP(=O)(O)OC[C@H]1O[C@@H](N3C=NC4=C3N=CN=C4N)[C@H](O)[C@@H]1O)C1=NC(=O)NC(=O)C1=N2
- chloride (MNXM735978; chebi:17996), Cl, charge -1, SMILES [Cl-]
- 2-chloro-6-hydroxy-1,4-benzoquinone (MNXM819484; chebi:147300), C6H2ClO3, charge -1, SMILES O=C1C=C([O-])C(=O)C(Cl)=C1

The same reaction in each source database:
- KEGG: 2,4,6-Trichlorophenol + FADH2 + Oxygen <=> 2-Chloro-6-hydroxy-1,4-benzoquinone + 2 Cl- + FAD
- MetaCyc: 2,4,6-trichlorophenol + FADH2 + dioxygen => 2-chloro-6-hydroxy-1,4-benzoquinone + 2 chloride + FAD + 2 H+
- Rhea: 2,4,6-trichlorophenol + FADH2 + O2 = 2-chloro-6-hydroxy-1,4-benzoquinone + FAD + 2 chloride + 3 H(+)

Names: 2,4,6-trichlorophenol monooxygenase
EC numbers: 1.14.14.173 (2,4,6-trichlorophenol monooxygenase)
Source identifiers: KEGG R13143, MetaCyc RXN-23523, Rhea 73231
MetaNetX MNXR201870
